RNA Polymerase II holoenzyme complex (unphosphoryl (RNA Polymerase II holoenzyme complex (unphosphorylated) [nucleoplasm])
Signalling relations curated in SPIKE. Organism: Homo sapiens.
Generated from Reactome RNA_Polymerase_II_holoenzyme_complex__unphosphorylated___nucleoplasm_1. Matched to Reactome RNA Polymerase II holoenzyme complex (phosphorylated) [nucleoplasm]. Matched to Reactome RNA Polymerase II holoenzyme complex (hyperphosphorylated) [nucleoplasm]

Complex with members: POLR2J, POLR2A, POLR2C, POLR2H, POLR2F, POLR2I, POLR2D, POLR2L, POLR2B, POLR2G, POLR2K, POLR2E